Ligand: compound 5b [PMID: 24900464]
Type: synthetic organic

Targets:
1. Casein kinase 2 (inhibitor, inhibition; pIC50 8.3; human; PMID 24900464)
2. dual specificity tyrosine phosphorylation regulated kinase 2 [DYRK2] (inhibitor, inhibition; pIC50 7.2; human; PMID 24900464)
3. glycogen synthase kinase 3 beta [GSK3B] (inhibitor, inhibition; pIC50 6.6; human; PMID 24900464)
4. homeodomain interacting protein kinase 2 [HIPK2] (inhibitor, inhibition; pIC50 8.5; human; PMID 24900464)